azaspiracid
Canis lupus familiaris, Comparative Toxicogenomics Database, MeSH C406592

Azaspiracid results in decreased uptake of protein modified form:
- CDH1 (PMID 20547569)
